Reactions with no subsystem in Dinoroseobacter shibae (part 3 of 8)
Subsystem of Rex2013 - Genome scale metabolic model of D.shibae (iDsh827) (BioModels MODEL1308180000), a genome-scale metabolic model of Dinoroseobacter shibae. It holds 1422 reactions.

reaction | equation | compartment | EC | gene rule | PMID
R1452: vitamin B12 metabolism-2.1.1.107-UROPORIIIMETHYLTRANSA-RXN | S-adenosyl-L-methionine + uroporphyrinogen-III ⇌ S-adenosyl-L-homocysteine + precorrin-1 + H+ | cytosol | - | - | -
R1451: vitamin B12 metabolism-2.1.1.107-RXN-8675 | precorrin-1 + S-adenosyl-L-methionine → S-adenosyl-L-homocysteine + precorrin-2 | cytosol | - | - | -
R1355: siroheme_biosynthesis-1.3.1.76-DIMETHUROPORDEHYDROG-RXN | precorrin-2 + NAD+ ⇌ NADH + 2 H+ + sirohydrochlorin | cytosol | - | - | -
R681: -no_pathway-4.99.1.3-4.99.1.3-RXN | Co2+ + sirohydrochlorin ⇌ cobalt-sirohydrochlorin + 2 H+ | cytosol | - | - | -
R1356: siroheme_biosynthesis-4.99.1.4-SIROHEME-FERROCHELAT-RXN | Fe2+ + sirohydrochlorin ⇌ 2 H+ + siroheme | cytosol | - | - | -
R1453: vitamin B12 metabolism-2.1.1.130-2.1.1.130-RXN | precorrin-2 + S-adenosyl-L-methionine ⇌ S-adenosyl-L-homocysteine + precorrin-3A + H+ | cytosol | - | - | -
R1447: vitamin B12 metabolism-1.14.13.83-R321-RXN | precorrin-3A + NADH + oxygen + H+ ⇌ precorrin-3B + NAD+ + H2O | cytosol | - | - | -
R1454: vitamin B12 metabolism-2.1.1.131-2.1.1.131-RXN | precorrin-3B + S-adenosyl-L-methionine ⇌ S-adenosyl-L-homocysteine + precorrin-4 + 2 H+ | cytosol | - | - | -
R1457: vitamin B12 metabolism-2.1.1.133-2.1.1.133-RXN | precorrin-4 + S-adenosyl-L-methionine ⇌ S-adenosyl-L-homocysteine + precorrin-5 + H+ | cytosol | - | - | -
R1467: vitamin B12 metabolism-4.99.1.3-RXN-8759 | Co2+ + precorrin-2 → cobalt-precorrin-2 + 4 H+ | cytosol | - | - | -
R1459: vitamin B12 metabolism-2.1.1.151-RXN-8760 | cobalt-precorrin-2 + S-adenosyl-L-methionine → S-adenosyl-L-homocysteine + cobalt-precorrin-3 + H+ | cytosol | - | - | -
R1455: vitamin B12 metabolism-2.1.1.131-RXN-8761 | cobalt-precorrin-3 + H+ + S-adenosyl-L-methionine → S-adenosyl-L-homocysteine + cobalt-precorrin-4 | cytosol | - | - | -
R1458: vitamin B12 metabolism-2.1.1.133-RXN-8762 | cobalt-precorrin-4 + S-adenosyl-L-methionine → S-adenosyl-L-homocysteine + cobalt-precorrin-5A | cytosol | - | - | -
R867: adenosylcobalamin biosynthesis I (early cobalt insertion)-3.7.1.12-RXN-8763 | cobalt-precorrin-5A + H2O → acetaldehyde + cobalt-precorrin-5B + H+ | cytosol | - | - | -
R1029: ethanol_fermentation-1.1.1.1-ALCOHOL-DEHYDROG-RXN | ethanol + NAD+ ⇌ acetaldehyde + NADH + H+ | cytosol | - | - | -
R865: adenosylcobalamin biosynthesis I (early cobalt insertion)-2.1.1.195-RXN-8764 | cobalt-precorrin-5B + S-adenosyl-L-methionine → S-adenosyl-L-homocysteine + cobalt-precorrin-6A + 2 H+ | cytosol | - | - | -
R870: adenosylcobalamin biosynthesis I (early cobalt insertion)-cbiJ-RXN-8765 | cobalt-precorrin-6A + NADPH + H+ → cobalt-precorrin-6B + NADP+ | cytosol | - | - | -
R1450: vitamin B12 metabolism-2.1.1.--RXN-8766 | cobalt-precorrin-6B + S-adenosyl-L-methionine → S-adenosyl-L-homocysteine + cobalt-precorrin-7 + H+ | cytosol | - | - | -
R866: adenosylcobalamin biosynthesis I (early cobalt insertion)-2.1.1.196-RXN-8767 | cobalt-precorrin-7 + 2 H+ + S-adenosyl-L-methionine → S-adenosyl-L-homocysteine + CO2 + cobalt-precorrin-8x | cytosol | - | - | -
R869: adenosylcobalamin biosynthesis I (early cobalt insertion)-cbiC-RXN-8768 | cobalt-precorrin-8x → cobyrinate | cytosol | - | - | -
R868: adenosylcobalamin biosynthesis I (early cobalt insertion)-6.3.5.11-RXN-8769 | 2 ATP + cobyrinate + 2 L-glutamine + 2 H2O → 2 ADP + cob(II)yrinate_a,c-diamide + 2 L-glutamate + 2 phosphate + 3 H+ | cytosol | - | - | -
R713: -no_pathway-6.3.-.--RXN-10884 | ATP + L-glutamate + 4-aminobenzoate → AMP + p-aminobenzoyl_glutamate + diphosphate + H+ | cytosol | - | - | -
R570: -no_pathway-3.5.1.--RXN0-5040 | p-aminobenzoyl_glutamate + H2O → L-glutamate + 4-aminobenzoate | cytosol | - | - | -
R1388: tetrahydrofolate_metabolism-2.5.1.15-H2PTEROATESYNTH-RXN | 6-hydroxymethyl-dihydropterin_diphosphate + 4-aminobenzoate → 7,8-dihydropteroate + diphosphate | cytosol | - | - | -
R1395: tetrahydrofolate_metabolism-6.3.2.12-DIHYDROFOLATESYNTH-RXN | 7,8-dihydropteroate + ATP + L-glutamate → ADP + 7,8-dihydrofolate_monoglutamate + phosphate + H+ | cytosol | - | - | -
R714: -no_pathway-6.3.-.--RXN-10885 | ATP + L-glutamate + vanillate → AMP + N-vanillate-L-glutamate + diphosphate + H+ | cytosol | - | - | -
R715: -no_pathway-6.3.-.--RXN-10886 | ATP + benzoate + L-glutamate → AMP + N-benzoyl-L-glutamate + diphosphate + H+ | cytosol | - | - | -
R716: -no_pathway-6.3.-.--RXN-10887 | 4-hydroxybenzoate + ATP + L-glutamate → AMP + N-(4-hydroxybenzoyl)-L-glutamate + diphosphate + H+ | cytosol | - | - | -
R904: arginine_metabolism-2.3.1.35-GLUTAMATE-N-ACETYLTRANSFERASE-RXN | L-glutamate + N-acetyl-L-ornithine → N-acetyl-L-glutamate + L-ornithine | cytosol | - | - | -
R375: -no_pathway-2.3.1.--RXN-12431 | L-ornithine + OH-ACYL-ACP → ACP + LYSO-ORNITHINE-LIPIDS | cytosol | - | - | -
R908: arginine_metabolism-4.3.1.12-ORNITHINE-CYCLODEAMINASE-RXN | L-ornithine → ammonium + L-proline | cytosol | - | - | -
R708: -no_pathway-6.3.-.--RXN-10434 | ATP + indole-3-acetate + L-proline → AMP + indole-3-acetyl-proline + diphosphate + H+ | cytosol | - | - | -
R1261: proline metabolism-1.5.1.2-PYRROLINECARBREDUCT-RXN NAD | L-proline + NAD+ ⇌ (S)-1-pyrroline-5-carboxylate + 2 H+ + NADH | cytosol | - | - | -
R301: -no pathway-1.5.1.12-RXN-11632 NAD | (S)-1-pyrroline-5-carboxylate + 2 H2O + NAD+ → L-glutamate + H+ + NADH | cytosol | - | - | -
R905: arginine_metabolism-2.6.1.11-ACETYLORNTRANSAM-RXN | 2-oxoglutarate + N-acetyl-L-ornithine ⇌ N-acetyl-L-glutamate_5-semialdehyde + L-glutamate | cytosol | - | - | -
R1026: enterobacterial common antigen biosynthesis-2.6.1.--RFFTRANS-RXN | dTDP-4-dehydro-6-deoxy-alpha-D-glucose + L-glutamate ⇌ 2-oxoglutarate + dTDP-D-fucosamine | cytosol | - | - | -
R1025: enterobacterial common antigen biosynthesis-2.3.1.--TDPFUCACTRANS-RXN | acetyl-CoA + dTDP-D-fucosamine → coenzyme_A + H+ + dTDP-4-acetamido-4,6-dideoxy-D-galactose | cytosol | - | - | -
R987: cysteine_metabolism-2.3.1.30-SERINE-O-ACETTRAN-RXN | acetyl-CoA + L-serine ⇌ O-acetyl-L-serine + coenzyme_A | cytosol | - | - | -
R1058: gallate degradation III (anaerobic)-2.3.1.--R7-RXN | coenzyme_A + 3-hydroxy-5-_oxohexanoyl-CoA → acetyl-CoA + (S)-3-hydroxybutanoyl-CoA | cytosol | - | - | -
R1034: fatty acid biosynthesis - initial steps II (plant)-2.3.1.180-2.3.1.180-RXN | acetyl-CoA + MALONYL-ACP → CO2 + coenzyme_A + |Acetoacetyl-ACPs| | cytosol | - | - | -
R1153: lysine_metabolism-2.3.1.117-TETHYDPICSUCC-RXN | (S)-2,3,4,5-tetrahydrodipicolinate + succinyl-CoA + H2O ⇌ coenzyme_A + N-succinyl-2-amino-6-ketopimelate | cytosol | - | - | -
R1154: lysine_metabolism-2.6.1.17-SUCCINYLDIAMINOPIMTRANS-RXN | 2-oxoglutarate + N-succinyl-L,L-2,6-diaminopimelate ⇌ L-glutamate + N-succinyl-2-amino-6-ketopimelate | cytosol | - | - | -
R1063: glutamate and glutamine metabolism-1.4.1.13-GLUTAMATESYN-RXN | 2 L-glutamate + NADP+ ⇌ 2-oxoglutarate + L-glutamine + NADPH + H+ | cytosol | - | - | -
R204: -no_pathway-1.14.11.18-1.14.11.18-RXN | 2-oxoglutarate + phytanoyl-CoA + oxygen → 2-hydroxyphytanoyl-CoA + CO2 + succinate | cytosol | - | - | -
R955: citric acid cycle-1.3.5.1-SUCCINATE-DEHYDROGENASE-UBIQUINONE-RXN | succinate + |Ubiquinones| ⇌ fumarate + |Ubiquinols| | cytosol | - | - | -
R101: -multiple_pathways-1.6.5.3-NADH-DEHYDROG-A-RXN | NADH + 5 H+ + |Ubiquinones| ⇌ NAD+ + |Ubiquinols| + 4 H+_ex | cytosol | - | - | -
R202: -no_pathway-1.10.3.--RXN0-5266 | oxygen + 4 H+ + 2 |Ubiquinols| → 4 H+_ex + 2 H2O + 2 |Ubiquinones| | cytosol | - | - | -
R872: aerobic anoxygenic photosynthesis--RC excitation and electron transfer | 2 |Cytochromes-C2-Reduced| + |Ubiquinones| + 2 photons + 2 H+ → |Ubiquinols| + 2 |Cytochromes-C2-Oxidized| | cytosol | - | - | -
R308: -no_pathway-1.7.99.4-RXN0-6369 | nitrate + |Ubiquinols| → nitrite + H2O + |Ubiquinones| | cytosol | - | - | -
R874: aerobic respiration -- electron donor II-1.10.2.2-1.10.2.2-RXN | 2 |Cytochromes-C-Oxidized| + |Ubiquinols| ⇌ 2 H+ + 2 |Cytochromes-C-Reduced| + |Ubiquinones| | cytosol | - | - | -
R1073: glycerol degradation IV-1.1.5.3-RXN0-5258 | sn-glycerol-3-phosphate + |Ubiquinones| → dihydroxyacetone_phosphate + |Ubiquinols| | cytosol | - | - | -
R94: -multiple pathways-1.1.1.94-GLYC3PDEHYDROGBIOSYN-RXN NAD | sn-glycerol-3-phosphate + NAD+ ⇌ dihydroxyacetone_phosphate + H+ + NADH | cytosol | - | - | -
R95: -multiple pathways-1.1.1.94-GLYC3PDEHYDROGBIOSYN-RXN NADP | sn-glycerol-3-phosphate + NADP+ ⇌ dihydroxyacetone_phosphate + H+ + NADPH | cytosol | - | - | -
R128: -multiple_pathways-4.1.2.13-F16ALDOLASE-RXN | fructose-1,6-bisphosphate ⇌ dihydroxyacetone_phosphate + D-glyceraldehyde-3-phosphate | cytosol | - | - | -
R136: -multiple_pathways-5.3.1.1-TRIOSEPISOMERIZATION-RXN | D-glyceraldehyde-3-phosphate ⇌ dihydroxyacetone_phosphate | cytosol | - | - | -
R796: Calvin-Benson-Bassham_cycle-4.1.2.--SEDOBISALDOL-RXN | dihydroxyacetone_phosphate + D-erythrose-4-phosphate ⇌ D-sedoheptulose-1,7-bisphosphate | cytosol | - | - | -
R1007: degradation of hexoses-4.1.2.17-FUCPALDOL-RXN | L-fuculose-1-phosphate ⇌ dihydroxyacetone_phosphate + L-lactaldehyde | cytosol | - | - | -
R1008: degradation of hexoses-4.1.2.19-RHAMNULPALDOL-RXN | L-rhamnulose-1-phosphate ⇌ dihydroxyacetone_phosphate + L-lactaldehyde | cytosol | - | - | -
R1017: degradation of sugar alcohols-1.1.5.3-GLYC3PDEHYDROG-RXN | sn-glycerol-3-phosphate + ubiquinone-8 ⇌ ubiquinol-8 + dihydroxyacetone_phosphate | cytosol | - | - | -
R829: L-lactaldehyde_degradation-1.2.1.22-LACTALDDEHYDROG-RXN | L-lactaldehyde + NAD+ + H2O → (S)-lactate + NADH + 2 H+ | cytosol | - | - | -
R7: -boundary-(S)-lactate_trans | (S)-lactate_ex ⇌ (S)-lactate | cytosol | - | - | -
R1184: methylglyoxal degradation V-1.1.2.3-L-LACTATE-DEHYDROGENASE-CYTOCHROME-RXN | (S)-lactate + 2 |Cytochromes-C-Oxidized| → 2 H+ + pyruvate + 2 |Cytochromes-C-Reduced| | cytosol | - | - | -
R104: -multiple_pathways-1.7.2.1-NITRITE-REDUCTASE-CYTOCHROME-RXN | nitric_oxide + H2O + |Cytochromes-C-Oxidized| ⇌ nitrite + 2 H+ + |Cytochromes-C-Reduced| | cytosol | - | - | -
R102: -multiple pathways-1.7.1.4-RXN0-6377 NAD | nitrite + 5 H+ + 3 NADH → ammonium + 2 H2O + 3 NAD+ | cytosol | - | - | -
R103: -multiple pathways-1.7.1.4-RXN0-6377 NADP | nitrite + 5 H+ + 3 NADPH → ammonium + 2 H2O + 3 NADP+ | cytosol | - | - | -
R1487: NITRATE-REDUCTASE-NADH-RXN-1.7.1.1 | NAD+ + nitrite + H2O ⇌ NADH + nitrate + H+ | cytosol | - | - | -
R203: -no_pathway-1.11.1.5-CYTOCHROME-C-PEROXIDASE-RXN | 2 H+ + hydrogen_peroxide + 2 |Cytochromes-C-Reduced| → 2 H2O + 2 |Cytochromes-C-Oxidized| | cytosol | - | - | -
R306: -no_pathway-1.7.2.3-1.7.2.3-RXN | trimethylamine + H2O + 2 |Cytochromes-C-Oxidized| ⇌ 3 H+ + trimethylamine_N-oxide + 2 |Cytochromes-C-Reduced| | cytosol | - | - | -
R875: aerobic respiration -- electron donor II-1.9.3.1-CYTOCHROME-C-OXIDASE-RXN | 8 H+ + oxygen + 4 |Cytochromes-C-Reduced| → 2 H2O + 4 |Cytochromes-C-Oxidized| + 4 H+_ex | cytosol | - | - | -
R307: -no_pathway-1.7.2.3-RXN0-5264 | H+_ex + trimethylamine N-oxide ex + |Menaquinols| → trimethylamine_ex + H2O_ex + |Menaquinones| | cytosol | - | - | -
R23: -boundary-H2O_trans | H2O_ex ⇌ H2O | cytosol | - | - | -
R596: -no_pathway-3.6.3.--TRANS-RXN-178 | ATP_ex + Cu2+_ex + H2O_ex → ADP_ex + Cu2+ + phosphate_ex + H+_ex | cytosol | - | - | -
R844: Na+ proton antiporter | Na+ + 2 H+_ex → Na+_ex + 2 H+ | cytosol | - | - | -
R0: (R)-3-hydroxybutanoate Na+ symport | (R)-3-hydroxybutanoate_ex + Na+_ex → Na+ + (R)-3-hydroxybutanoate | cytosol | - | - | -
R189: -no_pathway-1.1.1.30-3-HYDROXYBUTYRATE-DEHYDROGENASE-RXN | (R)-3-hydroxybutanoate + NAD+ ⇌ acetoacetate + NADH + H+ | cytosol | - | - | -
R1: (R)-lactate Na+ symport | (R)-lactate_ex + Na+_ex → Na+ + (R)-lactate | cytosol | - | - | -
R1182: methylglyoxal_degradation-3.1.2.6-GLYOXII-RXN | S-lactoyl-glutathione + H2O ⇌ (R)-lactate + glutathione + H+ | cytosol | - | - | -
R1185: methylglyoxal degradation VI-1.1.2.4-D-LACTATE-DEHYDROGENASE-CYTOCHROME-RXN | (R)-lactate + 2 |Cytochromes-C-Oxidized| → 2 H+ + pyruvate + 2 |Cytochromes-C-Reduced| | cytosol | - | - | -
R1194: nitrate reduction I (denitrification)-1.7.2.4-RXN-12130 | N2 + H2O + 2 |Cytochromes-C-Oxidized| ⇌ 2 H+ + nitrous_oxide + 2 |Cytochromes-C-Reduced| | cytosol | - | - | -
R1195: nitrate reduction I (denitrification)-1.7.2.5-NITRIC-OXIDE-REDUCTASE-RXN | nitrous_oxide + H2O + 2 |Cytochromes-C-Oxidized| ⇌ 2 nitric_oxide + 2 H+ + 2 |Cytochromes-C-Reduced| | cytosol | - | - | -
R483: -no_pathway-2.5.1.18-GST-RXN | 1-chloro-2,4-dinitrobenzene + glutathione ⇌ chloride + H+ + 2,4-dinitrophenyl-S-glutathione | cytosol | - | - | -
R765: 1,2-dichloroethane degradation pathway-3.8.1.2-DHLBXANAU-RXN | chloroacetate + H2O ⇌ chloride + glycolate + H+ | cytosol | - | - | -
R197: -no_pathway-1.1.1.79-GLYOXYLATE-REDUCTASE-NADP+-RXN | glycolate + NADP+ ⇌ glyoxylate + NADPH + H+ | cytosol | - | - | -
R498: -no_pathway-2.6.1.--ASPAROXO-RXN | L-asparagine + glyoxylate → 2-oxosuccinamate + glycine | cytosol | - | - | -
R573: -no_pathway-3.5.1.32-HIPPURATE-HYDROLASE-RXN | hippurate + H2O ⇌ benzoate + glycine | cytosol | - | - | -
R626: -no_pathway-4.1.2.--RXN0-6563 | 4-hydroxy-L-threonine ⇌ glycine + glycolaldehyde | cytosol | - | - | -
R703: -no_pathway-6.3.-.--RXN-10429 | ATP + glycine + indole-3-acetate → AMP + indole-3-acetyl-glycine + diphosphate + H+ | cytosol | - | - | -
R1079: glycine_metabolism-1.4.3.19-1.4.3.19-RXN | glycine + oxygen + H2O → ammonia + glyoxylate + hydrogen_peroxide + H+ | cytosol | - | - | -
R960: citric acid cycle-4.1.3.1-ISOCIT-CLEAV-RXN | D-threo-isocitrate ⇌ glyoxylate + succinate | cytosol | - | - | -
R1080: glycine_metabolism-2.6.1.45-SERINE--GLYOXYLATE-AMINOTRANSFERASE-RXN | glyoxylate + L-serine → glycine + hydroxypyruvate | cytosol | - | - | -
R689: -no_pathway-5.3.1.22-RXN0-305 | hydroxypyruvate ⇌ tartronate_semialdehyde | cytosol | - | - | -
R805: Degradation of sugar acids-1.1.1.60-RXN0-5289 | D-glycerate + NAD+ ⇌ NADH + H+ + tartronate_semialdehyde | cytosol | - | - | -
R806: Degradation of sugar acids-1.1.1.60-TSA-REDUCT-RXN NAD | D-glycerate + NAD+ ⇌ H+ + tartronate_semialdehyde + NADH | cytosol | - | - | -
R807: Degradation of sugar acids-1.1.1.60-TSA-REDUCT-RXN NADP | D-glycerate + NADP+ ⇌ H+ + tartronate_semialdehyde + NADPH | cytosol | - | - | -
R1349: serine metabolism-1.1.1.81-HYDROXYPYRUVATE-REDUCTASE-RXN NAD | D-glycerate + NAD+ ⇌ hydroxypyruvate + H+ + NADH | cytosol | - | - | -
R1350: serine metabolism-1.1.1.81-HYDROXYPYRUVATE-REDUCTASE-RXN NADP | D-glycerate + NADP+ ⇌ hydroxypyruvate + H+ + NADPH | cytosol | - | - | -
R1351: serine_metabolism-1.1.1.81-RXN0-300 | D-glycerate + NADP+ ⇌ NADPH + hydroxypyruvate + H+ | cytosol | - | - | -
R1098: heme_metabolism-2.3.1.37-5-AMINOLEVULINIC-ACID-SYNTHASE-RXN | glycine + H+ + succinyl-CoA → 5-amino-levulinate + CO2 + coenzyme_A | cytosol | - | - | -
R1101: heme_metabolism-4.2.1.24-PORPHOBILSYNTH-RXN | 2 5-amino-levulinate ⇌ porphobilinogen + H+ + 2 H2O | cytosol | - | - | -
R1099: heme_metabolism-2.5.1.61-OHMETHYLBILANESYN-RXN | 4 porphobilinogen + H2O ⇌ 4 ammonia + hydroxymethylbilane + 4 H+ | cytosol | - | - | -
R1102: heme_metabolism-4.2.1.75-UROGENIIISYN-RXN | hydroxymethylbilane ⇌ uroporphyrinogen-III + H2O | cytosol | - | - | -
R1100: heme_metabolism-4.1.1.37-UROGENDECARBOX-RXN | 4 H+ + uroporphyrinogen-III → 4 CO2 + coproporphyrinogen_III | cytosol | - | - | -
R99: -multiple_pathways-1.3.3.3-RXN0-1461 | coproporphyrinogen_III + oxygen + 2 H+ → 2 CO2 + protoporphyrinogen_IX + 2 H2O | cytosol | - | - | -
R1095: heme biosynthesis I-1.3.5.3-RXN0-6259 | protoporphyrinogen_IX + 3 |Ubiquinones| → protoporphyrin_IX + 3 |Ubiquinols| | cytosol | - | - | -
R312: -no_pathway-1.8.5.3-DIMESULFREDUCT-RXN | dimethyl sulfoxide ex + |Ubiquinols| → dimethyl sulfide ex + H2O_ex + |Ubiquinones| | cytosol | - | - | -
R597: -no_pathway-3.6.3.--TRANS-RXN-181 | ATP_ex + Cu2+_ex + H2O_ex → ADP_ex + Cu2+ + phosphate_ex + H+_ex | cytosol | - | - | -
R1040: flagellar motor proton flux | H+_ex → H+ | cytosol | - | - | -
R1200: oxidative_phosphorylation-3.6.3.14-ATPSYN-RXN | ATP + 3 H+ + H2O ⇌ ADP + phosphate + 4 H+_ex | cytosol | - | - | -
R1201: oxidative_phosphorylation-3.6.3.27-3.6.3.27-RXN | ATP + phosphate_ex + H2O → ADP + 2 phosphate + H+ | cytosol | - | - | -
R606: -no_pathway-3.6.3.4-3.6.3.4-RXN | ATP + Cu2+ + H2O → ADP + Cu2+_ex + phosphate + H+ | cytosol | - | - | -
R52: -boundary-dimethyl sulfide trans | dimethyl sulfide ex ⇌ dimethyl_sulfide | cytosol | - | - | -
R243: -no_pathway-1.14.13.--RXN-9766 | dimethyl_sulfide + NADPH + oxygen + H+ → dimethyl_sulfoxide + NADP+ + H2O | cytosol | - | - | -
R54: -boundary-dimethyl sulfoxide trans | dimethyl sulfoxide ex ⇌ dimethyl_sulfoxide | cytosol | - | - | -
R244: -no_pathway-1.14.13.--RXN-9767 | dimethyl_sulfoxide + NADPH + oxygen + H+ → dimethyl_sulfone + NADP+ + H2O | cytosol | - | - | -
R669: -no_pathway-4.4.1.--RXN-10937 | dimethylsulfoniopropionate + H2O ⇌ 3-hydroxypropionate + dimethyl_sulfide + H+ | cytosol | - | - | -
R877: alanine_metabolism-1.1.1.59-3-HYDROXYPROPIONATE-DEHYDROGENASE-RXN | 3-hydroxypropionate + NAD+ → malonate_semialdehyde + NADH + H+ | cytosol | - | - | -
R873: aerobic anoxygenic photosynthesis--cytochrome bc1 | |Ubiquinols| + 2 |Cytochromes-C2-Oxidized| + 2 H+ → |Ubiquinones| + 2 |Cytochromes-C2-Reduced| + 4 H+_ex | cytosol | - | - | -
R940: chlorophyll_metabolism-6.6.1.1-RXN1F-20 | ATP + Mg2+ + protoporphyrin_IX + H2O → ADP + Mg-protoporphyrin + phosphate + 3 H+ | cytosol | - | - | -
R938: chlorophyll_metabolism-2.1.1.11-RXN-MG-PROTOPORPHYRIN-METHYLESTER-SYN | Mg-protoporphyrin + S-adenosyl-L-methionine → S-adenosyl-L-homocysteine + magnesium-protoporphyrin IX 13-monomethyl ester | cytosol | - | - | -
R933: chlorophyll_metabolism-1.14.13.81-RXN-5282 | magnesium-protoporphyrin IX 13-monomethyl ester + NADPH + oxygen + H+ → 131-hydroxy-magnesium-protoporphyrin IX 13-monomethyl ester + NADP+ + H2O | cytosol | - | - | -
R934: chlorophyll_metabolism-1.14.13.81-RXN-5283 | 131-hydroxy-magnesium-protoporphyrin IX 13-monomethyl ester + NADPH + oxygen + H+ → 131-oxo-magnesium-protoporphyrin IX 13-monomethyl ester + NADP+ + 2 H2O | cytosol | - | - | -
R935: chlorophyll_metabolism-1.14.13.81-RXN-5284 | 131-oxo-magnesium-protoporphyrin IX 13-monomethyl ester + NADPH + oxygen + H+ → divinyl protochlorophyllide a + NADP+ + 2 H2O | cytosol | - | - | -
R280: -no_pathway-1.3.1.33-RXN-5285 | divinyl protochlorophyllide a + NADPH + H+ ⇌ divinylchlorophyllide_a + NADP+ | cytosol | - | - | -
R282: -no_pathway-1.3.1.75-RXN-5286 | chlorophyllide_a + NADP+ ⇌ H+ + divinylchlorophyllide_a + NADPH | cytosol | - | - | -
R937: chlorophyll_metabolism-1.3.1.75-RXN1F-72 | divinyl protochlorophyllide a + NADPH + H+ → monovinyl protochlorophyllide a + NADP+ | cytosol | - | - | -
R943: chlorophyllide a biosynthesis II-1.14.13.--RXN-8799 | 131-oxo-magnesium-protoporphyrin IX 13-monomethyl ester + NADPH → divinyl protochlorophyllide a + NADP+ + 3 H+ | cytosol | - | - | -
R942: chlorophyllide a biosynthesis II-1.14.13.--RXN-8798 | 131-hydroxy-magnesium-protoporphyrin IX 13-monomethyl ester + NADPH → 131-oxo-magnesium-protoporphyrin IX 13-monomethyl ester + NADP+ + 3 H+ | cytosol | - | - | -
R941: chlorophyllide a biosynthesis II-1.14.13.--RXN-8797 | magnesium-protoporphyrin IX 13-monomethyl ester + NADPH + H2O → 131-hydroxy-magnesium-protoporphyrin IX 13-monomethyl ester + NADP+ + 3 H+ | cytosol | - | - | -
R1103: heme_metabolism-4.99.1.1-PROTOHEMEFERROCHELAT-RXN | Fe2+ + protoporphyrin_IX → protoheme_IX + 2 H+ | cytosol | - | - | -
R468: -no_pathway-2.5.1.--HEMEOSYN-RXN | (2E,6E)-farnesyl_diphosphate + protoheme_IX + H2O ⇌ heme_o + diphosphate | cytosol | - | - | -
R607: -no_pathway-3.6.3.41-3.6.3.41-RXN | ATP + protoheme_IX + H2O → ADP + phosphate + protoheme IX ex + H+ | cytosol | - | - | -
R1096: heme_metabolism-1.3.3.4-PROTOPORGENOXI-RXN | 3 oxygen + protoporphyrinogen_IX → 3 hydrogen_peroxide + protoporphyrin_IX | cytosol | - | - | -
R292: -no_pathway-1.3.3.11-1.3.3.11-RXN | 6-(2-amino-2-carboxyethyl)-7,8-dioxo-1,2,3,4,7,8-hexahydroquinoline_2,4-dicarboxylate + 3 oxygen + H+ ⇌ 4,5-dioxo-4,5-dihydro-1H-pyrrolo[2,3-f]quinoline-2,7,9-tricarboxylate + 2 hydrogen_peroxide + 2 H2O | cytosol | - | - | -
R731: -no_pathway-RXN-12440-spontaneous | L-ascorbate + hydrogen_peroxide + H+ → L-dehydro-ascorbate + 2 H2O | cytosol | - | - | -
R739: -no_pathway-RXN-12862-spontaneous | L-dehydro-ascorbate + H2O → dehydroascorbate (bicyclic form) | cytosol | - | - | -
R738: -no_pathway-RXN-12861-spontaneous | dehydroascorbate (bicyclic form) → 2,3-dioxo-L-gulonate + H+ | cytosol | - | - | -
R742: -no_pathway-RXN-12870-spontaneous | 2,3-dioxo-L-gulonate → 2-carboxy-L-xylonolactone | cytosol | - | - | -
R743: -no_pathway-RXN-12871-spontaneous | 2-carboxy-L-xylonolactone + H2O → 2-carboxy-L-threo-pentonate + H+ | cytosol | - | - | -
R740: -no_pathway-RXN-12863-spontaneous | dehydroascorbate (bicyclic form) + hydrogen_peroxide → L-threonate + oxalate + 3 H+ | cytosol | - | - | -
R530: -no_pathway-2.8.3.16-RXN0-1382 | formyl-CoA + oxalate → formate + oxalyl-CoA | cytosol | - | - | -
R569: -no_pathway-3.5.1.--RXN-9509 | oxamate + H2O ⇌ ammonia + oxalate + H+ | cytosol | - | - | -
R741: -no_pathway-RXN-12869-spontaneous | dehydroascorbate (bicyclic form) → cyclic-2,3-O-oxalyl-L-threonate + 3 H+ | cytosol | - | - | -
R744: -no_pathway-RXN-12872-spontaneous | cyclic-2,3-O-oxalyl-L-threonate → cyclic-_3,4-O-oxalyl-L-threonate | cytosol | - | - | -
R733: -no_pathway-RXN-12540-spontaneous | Fe2+ + hydrogen_peroxide + H+ → hydroxyl_radical + Fe3+ + OH- | cytosol | - | - | -
R729: -no_pathway-RXN-11409-spontaneous | hydroxyl_radical + GTP → 8-oxo-7,8-dihydro-2'-GTP + 2 H+ | cytosol | - | - | -
R580: -no_pathway-3.6.1.--RXN-11397 | 8-oxo-7,8-dihydro-2'-GTP + H2O → 8-oxo-7,8-dihydro-2'-GMP + diphosphate + H+ | cytosol | - | - | -
R730: -no_pathway-RXN-11410-spontaneous | hydroxyl_radical + dGTP → 8-oxo-dGTP + 2 H+ | cytosol | - | - | -
R732: -no_pathway-RXN-12539-spontaneous | hydroxyl_radical + 2-oxo-4-methylthiobutanoate → 2 CO2 + methanethiol + ethylene + H+ | cytosol | - | - | -
R66: -boundary-methanethiol_trans | methanethiol_ex ⇌ methanethiol | cytosol | - | - | -
R1059: gallate degradation III (anaerobic)-3.7.1.--R6-RXN | dihydrophloroglucinol + OH- → 3-hydroxy-5-oxohexanoate | cytosol | - | - | -
R1196: nitrate reduction V (assimilatory)-RXN-11811-spontaneous | ammonia + H2O ⇌ ammonium + OH- | cytosol | - | - | -
R971: conversions-1.11.1.6-CATAL-RXN | 2 hydrogen_peroxide → oxygen + 2 H2O | cytosol | - | - | -
R1071: glutathione redox reactions I-1.11.1.9-GLUTATHIONE-PEROXIDASE-RXN | 2 glutathione + hydrogen_peroxide → glutathione_disulfide + 2 H2O | cytosol | - | - | -
R1067: glutathione_metabolism-1.8.1.7-GLUTATHIONE-REDUCT-NADPH-RXN | 2 glutathione + NADP+ ⇌ NADPH + glutathione_disulfide + H+ | cytosol | - | - | -
R1097: heme_metabolism-1.3.99.22-HEMN-RXN | coproporphyrinogen_III + 2 S-adenosyl-L-methionine → 2 CO2 + 2 5'-deoxyadenosine + 2 L-methionine + protoporphyrinogen_IX | cytosol | - | - | -
R749: -no_pathway-RXN0-6550 | 5'-deoxyadenosine + H2O → adenine + 5-deoxy-D-ribose | cytosol | - | - | -
R1268: purine deoxyribonucleosides degradation-2.4.2.1-DEOXYADENPHOSPHOR-RXN | deoxyadenosine + phosphate ⇌ adenine + 2-deoxy-alpha-D-ribose_1-phosphate | cytosol | - | - | -
R1269: purine deoxyribonucleosides degradation-2.4.2.1-DEOXYGUANPHOSPHOR-RXN | deoxyguanosine + phosphate ⇌ 2-deoxy-alpha-D-ribose_1-phosphate + guanine | cytosol | - | - | -
R466: -no_pathway-2.4.2.29-QUEUOSINE-TRNA-RIBOSYLTRANSFERASE-RXN | queuine + |Guanine34-in-tRNA-with-GUN-anticodon| ⇌ guanine + |tRNA-Containing-Queuine| | cytosol | - | - | -
R1279: purine_metabolism-2.4.2.1-RXN0-5199 | guanosine + phosphate ⇌ guanine + alpha-D-ribose-1-phosphate | cytosol | - | - | -
R1303: purine_metabolism-5.4.2.7-PPENTOMUT-RXN | alpha-D-ribose-1-phosphate ⇌ D-ribose-5-phosphate | cytosol | - | - | -
R106: -multiple_pathways-2.2.1.1-1TRANSKETO-RXN | D-sedoheptulose-7-phosphate + D-glyceraldehyde-3-phosphate ⇌ D-ribose-5-phosphate + D-xylulose-5-phosphate | cytosol | - | - | -
R138: -multiple_pathways-5.3.1.6-RIB5PISOM-RXN | D-ribose-5-phosphate ⇌ D-ribulose-5-phosphate | cytosol | - | - | -
R133: -multiple_pathways-5.1.3.1-RIBULP3EPIM-RXN | D-ribulose-5-phosphate ⇌ D-xylulose-5-phosphate | cytosol | - | - | -
R1247: photosynthesis-2.2.1.1-2TRANSKETO-RXN | D-erythrose-4-phosphate + D-xylulose-5-phosphate ⇌ D-fructose-6-phosphate + D-glyceraldehyde-3-phosphate | cytosol | - | - | -
R623: -no_pathway-4.1.2.--RXN0-313 | D-fructose-6-phosphate ⇌ dihydroxyacetone + D-glyceraldehyde-3-phosphate | cytosol | - | - | -
R666: -no_pathway-4.3.3.6-RXN-11322 | D-glyceraldehyde-3-phosphate + L-glutamine + D-ribose-5-phosphate → L-glutamate + phosphate + H+ + pyridoxal_5'-phosphate + 3 H2O | cytosol | - | - | -
R1064: glutamate and glutamine metabolism-1.4.1.4-GLUTDEHYD-RXN | L-glutamate + NADP+ + H2O ⇌ 2-oxoglutarate + ammonia + NADPH + 2 H+ | cytosol | - | - | -
R499: -no_pathway-2.6.1.--RXN-10822 | 2-oxoglutarate + homotaurine → 3-sulfopropanal + L-glutamate | cytosol | - | - | -
R1066: glutamate and glutamine metabolism-6.3.1.2-GLUTAMINESYN-RXN | ammonia + ATP + L-glutamate → ADP + L-glutamine + phosphate | cytosol | - | - | -
R723: -no_pathway-6.3.5.6-6.3.5.6-RXN | ATP + L-glutamine + H2O + |L-aspartyl-tRNAAsn| → ADP + L-glutamate + phosphate + 2 H+ + |Charged-ASN-tRNAs| | cytosol | - | - | -
R1104: heme_metabolism-6.1.1.17-GLURS-RXN | ATP + L-glutamate + H+ + |GLT-tRNAs| → AMP + diphosphate + |Charged-GLT-tRNAs| | cytosol | - | - | -
R1110: histidine_metabolism-2.6.1.9-HISTAMINOTRANS-RXN | L-glutamate + imidazole_acetol-phosphate ⇌ 2-oxoglutarate + L-histidinol-phosphate | cytosol | - | - | -
R1112: histidine_metabolism-3.1.3.15-HISTIDPHOS-RXN | L-histidinol-phosphate + H2O → histidinol + phosphate | cytosol | - | - | -
R188: -no_pathway-1.1.1.23-RXN-8001 | histidinol + 2 NAD+ + H2O → L-histidine + 2 NADH + 3 H+ | cytosol | - | - | -
R1379: tRNA charging pathway-6.1.1.21-HISTIDINE--TRNA-LIGASE-RXN | ATP + L-histidine + H+ + |HIS-tRNAs| → AMP + diphosphate + |Charged-HIS-tRNAs| | cytosol | - | - | -
R1106: histidine_metabolism-1.1.1.23-HISTOLDEHYD-RXN | histidinol + NAD+ ⇌ histidinal + NADH + H+ | cytosol | - | - | -
R1105: histidine_metabolism-1.1.1.23-HISTALDEHYD-RXN | histidinal + NAD+ + H2O → L-histidine + NADH + 2 H+ | cytosol | - | - | -
R1121: isoleucine_metabolism-2.6.1.42-BRANCHED-CHAINAMINOTRANSFERILEU-RXN | 2-oxoglutarate + L-isoleucine ⇌ 2-keto-3-methyl-valerate + L-glutamate | cytosol | - | - | -
R1136: leucine_metabolism-2.6.1.42-BRANCHED-CHAINAMINOTRANSFERLEU-RXN | 2-oxoglutarate + L-leucine ⇌ 4-methyl-2-oxopentanoate + L-glutamate | cytosol | - | - | -
R1235: phenylalanine_metabolism-2.6.1.57-PHEAMINOTRANS-RXN | L-glutamate + keto-phenylpyruvate ⇌ 2-oxoglutarate + L-phenylalanine | cytosol | - | - | -
R712: -no_pathway-6.3.-.--RXN-10438 | ATP + (-)-jasmonate + L-phenylalanine → AMP + (-)-jasmonoyl-L-phenylalanine + diphosphate + H+ | cytosol | - | - | -
R1378: tRNA charging pathway-6.1.1.20-PHENYLALANINE--TRNA-LIGASE-RXN | ATP + L-phenylalanine + H+ + |PHE-tRNAs| → AMP + diphosphate + |Charged-PHE-tRNAs| | cytosol | - | - | -